One subsystem of OptFlux repository model iAbaylyiV4, a genome-scale metabolic model of Acinetobacter baylyi ADP1: 1 reaction and 2 genes.
The model file names no subsystems; reactions are grouped by the subsystem or pathway that their identifiers have in BiGG, VMH, KEGG or MetaCyc, so a group may be only a fragment of its pathway.

1. acetate coa-transferase
   butanoyl-coa + acetate <=> butanoate + acetyl-coa  (cytosol)
   Genes: ACIAD_RS11415 [ACIAD2514] and ACIAD_RS11410 [ACIAD2513]

Subsystem: L-glutamate degradation V (via hydroxyglutarate)